Caption: Deregulation of the PI3K-Akt-GSK-3β pathway and neurodegeneration in NPC: a hypothesis. Activation of PI3K/Akt by the cytokine TNF-α or other factors, induces the phosphorylation and inactivation of GSK-3β in neurons, which in turn 1) impairs nuclear import of p65, 2) decreases the processing of p105 to p50, and 3) reduces proteasome (prot)-mediated degradation of p50. The net result would be a deficiency in p65/p50 nuclear dimers of NF-κB and decreased transcription of trophic factors, anti-apoptotic factors, and anti-oxidant protein/enzymes, which would lead to neurodegeneration. In addition, inactivation of GSK-3β may also be involved in autophagy, impairment in axonal trafficking, and formation of dystrophic neurites. On the other hand, cytokines and ATP released from damaged neurons bind to receptors that are specifically expressed in glia and activate NF-κB, which would induce glial proliferation and production of cytokines and free radicals that further facilitate neurodegeneration. Arrows indicate stimulating and ⊥ signs indicate inhibitory effects; thicker solid lines indicate enhanced, whereas broken lines indicate decreased levels of activation in NPC.
Paper: Deregulation of the Phosphatidylinositol-3 Kinase Signaling Cascade Is Associated with Neurodegeneration in Npc1−/− Mouse Brain. Xiaoning Bi, et al. Am J Pathol. 2005 Oct;167(4):1081-1092. PMC1603683, F10
Pathway figure: Deregulation of the PI3K-Akt-GSK-3B pathway and neurodegeneration in NPC: a hypothesis
